Curated chemical-gene interactions, Comparative Toxicogenomics Database
Organism: Anolis carolinensis

The compound binds to protein:
- ESR1 (PMID 11162928)

Compound: Coumestrol (MeSH D003375)
